BCOR: innate immunity interactions
Curated in InnateDB. Organism: Homo sapiens.

- BCOR interacts with CEBPD (physical association; BCOR dna). chromatin immunoprecipitation array, keratinocyte, breast, PMID 21072181
- RNF2 interacts with BCOR (physical association). affinity chromatography technology, PMID 16943429; affinity chromatography technology, PMID 22325352; anti bait coimmunoprecipitation, epithelial cell, prostate gland, PMID 24457600; affinity chromatography technology, PMID 24457600